Class: enzyme

Ligands:
furin inhibitor peptide (inhibitor, inhibition; pKi 6.8; human; PMID 17537721)
peptide 18 [PMID: 24350995] (inhibitor, inhibition; pKi 7.9; human; PMID 24350995)

Target: proprotein convertase subtilisin/kexin type 7
Family: S8: Subtilisin
Genes: human PCSK7; mouse Pcsk7; rat Pcsk7